A drug

Properties
Component: Gypsum, Jujube, Ephedra herb, Glycyrrhiza, Ginger, (Atractylodes rhizome | Atractylodes lancea rhizome)

Efficacy
Antiedemic, Anti-inflammatory, Antirheumatic, Diuretic

Name of this drug: Eppikajutsuto
KEGG drug D06921

Classification
Therapeutic category of drugs in Japan > 5  Crude drugs and Chinese medicine formulations > 52  Traditional Chinese medicines > 520  Traditional Chinese medicines > 5200  Traditional Chinese medicines
Risk category of Japanese OTC drugs > Second-class OTC drugs > TCM formulas > Eppikajutsuto
Traditional Chinese Medicine in Japan > Formulas > Formulas for clearing heat > Formulas for clearing heat
Traditional Chinese Medicine in Japan > Formulas > Formulas for dampness > Antirheumatic formulas

Comment
Therapeutic category: 5200
Product: D06921<JP>

Cross-references
PubChem: 51091263
